Reaction: ATP + 2,3,2',3'-Tetrakis(3-hydroxytetradecanoyl)-D-glucosaminyl-1,6-beta- D-glucosamine 1-phosphate <-> ADP + 2,3,2'3'-Tetrakis(3-hydroxytetradecanoyl)-D-glucosaminyl-1,6-beta-D-glucosamine 1,4'-bisphosphate (SABIO-RK)